Benzoxazinoid biosynthesis (pathway)

ModelSEED model template for fungi. Each reaction is followed by the functional roles that bring it into a model.

NADPH + O2 + H+ + indol <=> H2O + NADP + Indolin-2-one (rxn05113; gapfilling)
NADPH + O2 + H+ + Indolin-2-one <=> H2O + NADP + Dioxindole (rxn05130; gapfilling)
NADPH + O2 + H+ + Dioxindole <=> H2O + NADP + HBOA (rxn05131; gapfilling)
NADPH + O2 + H+ + HBOA <=> H2O + NADP + DIBOA (rxn05132; gapfilling)
UDP-glucose + DIBOA <=> UDP + H+ + DIBOA-glucoside (rxn05135; conditional)
O2 + 2-Oxoglutarate + DIBOA-glucoside <=> CO2 + Succinate + TRIBOA-glucoside (rxn14081; conditional)